Major pathways of apoptosis
Chemotherapy-Induced Cardiotoxicity: Overview of the Roles of Oxidative Stress. Paweorn Angsutararux, et al. Oxid Med Cell Longev. 2015;2015:795602. PMC4602327, Figure 1

Major pathways of apoptosis. An extrinsic pathway of apoptosis (left) involves the stimulation through binding of death receptor (e.g., FasR and TNFR) to their respective ligands (e.g., FasL and TNF-α), recruiting adaptive proteins such as Fas-associated death-domain (FADD) and pro-caspase-8 (pro-C8), forming death-inducing signaling complex (DISC) and relaying signals to activation of effector caspases such as caspase-3 (C3), C6, and C7. In addition, Bid is also activated, which transduces these death signals to the intrinsic pathway. On the other hand, an intrinsic pathway of apoptosis is induced in response to cellular stresses such as DNA damage and ROS that increase the expression of proapoptotic Bcl-2 family proteins (e.g., Bid, Bad, and Bax), while repressing antiapoptotic Bcl-2 family proteins (e.g., Bcl-2, Bcl-xL, and Mcl-1), leading to an alteration in mitochondrial membrane potential and the release of cytochrome C (Cyto C). Proteins such as Apaf-1 and caspase-9 (C9) are activated, resulting in the formation of an apoptosome, which then stimulate the activation of effector caspases. NF-κB and JNK/ASK-1 also play a role in apoptotic signaling through the regulation of antiapoptotic molecules such as FLIP and Bcl-2.

Automatic matches of the figure's words to Homo sapiens gene names (unchecked): MCL1, BID, TRAF2, BAD, BAX, C9, C7, C6, C3, TRADD, FADD
